Candidate Homo sapiens genes, from OCR of the figure and alias matching: PNPLA2, CD36, ESR1, EDN1, IL1B, LEP, IL6, MMP3, CCKBR, IGF1, LPL, MPO, CASP1, IFNG, PPARG, FURIN, NR5A2, RAC1, ARPC3, FADD, PGR, RXRA, ANGPTL4, CDC42, SP1, SREBF1, TGFB1, FASN, ELOVL6, TP53, PMAIP1, FADS1, PMP22, CXCL8, CUX1, INSIG1, CEBPB, FGF7, CCL4, CYP46A1, INPP5D, FOXO1, PPP1R10, MYD88, ATP5IF1, CEBPA, PDGFB, ADIPOQ, ADM, STRADA, ACACB, PIK3R1, PNPLA3, TMEM169, USP48, NOS2, ZNF117, TNF, PTGS2

Caption: Network of lipid metabolism genes modulated by miRNAs differentially expressed between OF-EVs and UF-EVs. A Selected LMGs found to be modulated by differently expressed miRNAs (PPARGC1B, CD36, LDLR, PNPLA2, ELOVL6, FASN, and ELOVL5). B Networks of miRNAs and genes related with the uptake of lipids. C Networks of miRNAs and genes related with the transport of lipid. D Networks of miRNAs and genes related to the synthesis of lipids. E Networks of miRNAs and genes related with accumulation of lipid droplets. F Networks of miRNAs and genes related to lipolysis. Continuous lines indicate a direct relationship, while dashed lines indicate an indirect relationship. Networks were generated by QIAGEN Ingenuity Pathway Analysis software and only experimentally observed relationships were selected
Paper: Extracellular vesicles-coupled miRNAs from oviduct and uterus modulate signaling pathways related to lipid metabolism and bovine early embryo development. Rosane Mazzarella, et al. J Anim Sci Biotechnol. 2024;15:51. PMC10993494, F9
Pathway figure: Extracellular vesicles-coupled miRNAs from oviduct and uterus modulate signaling pathways related to lipid metabolism and bovine early embryo development
